lipid IV A biosynthesis (NAGLIPASYN-PWY)

Organism: Pseudomonas aeruginosa PAO1
Source: PAMDB

Proteins:
Acyl-[acyl-carrier-protein]--UDP-N-acetylglucosamine O-acyltransferase (lpxA, PA3644); Lipid-A-disaccharide synthase (lpxB, PA3643); Tetraacyldisaccharide 4'-kinase (lpxK, PA2981); UDP-3-O-[3-hydroxymyristoyl] N-acetylglucosamine deacetylase (lpxC, PA4406)

Metabolites:
Hydrogen ion; ADP; ATP; Water; acetate; UDP-N-acetyl-α-D-glucosamine; UMP; UDP; UDP-3-O-(3-Hydroxytetradecanoyl)-D-glucosamine; UDP-3-O-[(3R)-3-hydroxymyristoyl]-N-acetyl-α-D-glucosamine; UDP-2,3-bis(O-(3R)-3-Hydroxymyristoyl)-alpha-D-glucosamine; 2,3-bis[(3R)-3-hydroxymyristoyl]-α-D-glucosaminyl 1-phosphate; lipid A disaccharide; (2-N,3-O-bis(3-Hydroxytetradecanoyl)-4-O-phosphono-beta-D-glucosaminyl)-(1->6)-(2-N,3-O-bis(3-hydroxytetradecanoyl)-beta-D-glucosaminyl phosphate)